Organism: Homo sapiens
Source: PhosphoSitePlus disease-associated sites

Proteins with increased modification (2):
- ITPRID2 (ITPR interacting domain containing 2): S92-p increased (high levels of phosphorylation had significantly reduced relapse-free survival (p < 0.01)); PMID 26947549
- MYBL2 (MYB proto-oncogene like 2): T487-p increased; PMID 27212033

Proteins with decreased modification (3):
- ERBB2 (erb-b2 receptor tyrosine kinase 2): Y1248-p decreased; PMID 18687633
- IRS1 (insulin receptor substrate 1): S616-p decreased; PMID 18687633
- SMAD1 (SMAD family member 1): S465-p decreased; S463-p decreased; PMID 18687633

Proteins with changes both ways (1):
- EGFR (epidermal growth factor receptor): Y1172-p increased; Y1092-p increased; Y1069-p decreased; PMID 18687633

Disease: non-small cell lung adenocarcinoma
